Pathway: lipid IV(A) biosynthesis
Organism: Pseudomonas putida (strain ATCC 700007 / DSM 6899 / JCM 31910 / BCRC 17059 / LMG 24140 / F1)

Class: Glycolipid biosynthesis

Sub-pathway: lipid IV(A) from (3R)-3-hydroxytetradecanoyl-[acyl-carrier-protein] and UDP-N-acetyl-alpha-D-glucosamine
Step 1 of 6: Acyl-[acyl-carrier-protein]--UDP-N-acetylglucosamine O-acyltransferase, gene lpxA (Pput_4174), UniProt A5W838, EC 2.3.1.129
  a (3R)-hydroxyacyl-[ACP] + UDP-N-acetyl-alpha-D-glucosamine = a UDP-3-O-[(3R)-3-hydroxyacyl]-N-acetyl-alpha-D-glucosamine + holo-[ACP] [RHEA:67812]
  Location: Cytoplasm
  Function: Involved in the biosynthesis of lipid A, a phosphorylated glycolipid that anchors the lipopolysaccharide to the outer membrane of the cell.
  Evidence for the pathway: by sequence model
Step 2 of 6: UDP-3-O-acyl-N-acetylglucosamine deacetylase, gene lpxC (Pput_4381), UniProt A5W8P4, EC 3.5.1.108
  a UDP-3-O-[(3R)-3-hydroxyacyl]-N-acetyl-alpha-D-glucosamine + H2O = a UDP-3-O-[(3R)-3-hydroxyacyl]-alpha-D-glucosamine + acetate [RHEA:67816]
  Cofactors: Zn(2+)
  Function: Catalyzes the hydrolysis of UDP-3-O-myristoyl-N-acetylglucosamine to form UDP-3-O-myristoylglucosamine and acetate, the committed step in lipid A biosynthesis.
  Evidence for the pathway: by sequence model
Step 4 of 6: UDP-2,3-diacylglucosamine hydrolase, gene lpxH (Pput_2789), UniProt A5W461, EC 3.6.1.54
  UDP-2-N,3-O-bis[(3R)-3-hydroxytetradecanoyl]-alpha-D-glucosamine + H2O = 2-N,3-O-bis[(3R)-3-hydroxytetradecanoyl]-alpha-D-glucosaminyl 1-phosphate + UMP + 2 H(+) [RHEA:25213]
  Cofactors: Mn(2+)
  Location: Cell inner membrane; Peripheral membrane protein; Cytoplasmic side
  Evidence for the pathway: by sequence model
Step 6 of 6: Tetraacyldisaccharide 4'-kinase, gene lpxK (Pput_3814), UniProt A5W728, EC 2.7.1.130
  a lipid A disaccharide + ATP = a lipid IVA + ADP + H(+) [RHEA:67840]
  Function: Transfers the gamma-phosphate of ATP to the 4'-position of a tetraacyldisaccharide 1-phosphate intermediate (termed DS-1-P) to form tetraacyldisaccharide 1,4'-bis-phosphate (lipid IVA).
  Evidence for the pathway: by sequence model
